A tailoring enzyme of natural product biosynthesis.

Organism: Hypoxylon pulicicidum
Cluster: nodulisporic acid F (MIBiG BGC0001706)
Cofactors: Heme, Fe

Reaction 1: oxidation. Oxidation terminal methyl
  CC(C)=CCC[C@@]1(C)C2CCC3Cc4c([nH]c5ccccc45)[C@]3(C)[C@@]2(C)CC[C@@H]1O => CC(=CCC[C@@]1(C)C2CCC3Cc4c([nH]c5ccccc45)[C@]3(C)[C@@]2(C)CC[C@@H]1O)C(=O)O (Nodulisporic Acid F formation.)
  reaction SMARTS: [#6:1]12-[#6@:10](/[#6:29])(-[#6:21]-[#6:22]-[#6:23]=[#6:24](-[#6:26])-[#6:25])-[#6@@:9](/[#8:27])-[#6:8]-[#6:7]-[#6@:6]-1(/[#6:28])-[#6@@:5]1(\[#6:30])-[#6:11]3:[#7:14]:[#6:15]4:[#6:20]:[#6:19]:[#6:18]:[#6:17]:[#6:16]:4:[#6:12]:3-[#6:13]-[#6:4]-1-[#6:3]-[#6:2]-2>>[#6:1]12-[#6@:10](/[#6:29])(\[#6:21]-[#6:22]-[#6:23]=[#6:24](-[#6:25])-[#6:26](=[#8])-[#8])-[#6@@:9](/[#8:27])-[#6:8]-[#6:7]-[#6@:6]-1(/[#6:28])-[#6@@:5]1(\[#6:30])-[#6:11]3:[#7:14]:[#6:15]4:[#6:20]:[#6:19]:[#6:18]:[#6:17]:[#6:16]:4:[#6:12]:3-[#6:13]-[#6:4]-1-[#6:3]-[#6:2]-2
  evidence: Heterologous expression; doi:10.1021/jacs.7b10909

References: doi:10.1021/jacs.7b10909

The enzyme is NodW, Cytochrome P450 (MITE MITE0000201; uniprot A0A2I6PJ08, genpept AUM60065.1).